Morinda root
KEGG drug D09172

Properties:
  Source: Morinda officinalis

Efficacy:
  Analeptic

Classification:
  Classification of Japanese OTC drugs > Nourishing tonics and health supplements > 46 Crude drugs
  Risk category of Japanese OTC drugs > Second-class OTC drugs > Crude drugs > Morinda root
  Risk category of Japanese OTC drugs > Third-class OTC drugs > Crude drugs > Morinda root
  Crude drugs > Dicot plants: asterids > Rubiaceae (madder family)

Comment:
  Rubiaceae (madder family) Morinda root

Cross-references:
  PubChem: 96025852
